Carbon labelling TCA cycle intermediates and aspartate from U-13C glutamine via oxidative (carbon marked with blue) and reductive carboxylation (carbon marked with red) pathway
Stable Isotope Tracing Metabolomics to Investigate the Metabolic Activity of Bioactive Compounds for Cancer Prevention and Treatment. Feroza K. Choudhury, et al. Cancers (Basel). 2020 Aug;12(8):2147. PMC7463803, F2

Carbon labelling TCA cycle intermediates and aspartate from U-13C glutamine via oxidative (carbon marked with blue) and reductive carboxylation (carbon marked with red) pathway. Oxidative glutaminolysis generates M+4-labeled TCA cycle intermediates while reductive carboxylation generates M+5 citrate followed by M+3 malate, fumarate, succinate and aspartate.
